MNXR187203: reaction in the MetaNetX namespace

Reaction: alpha-D-glucose 1,6-bisphosphate (MNXM1102141) + 2 H(+) (MNXM1) + Myosin light chain (MNXM96087) = alpha-D-glucose 1-phosphate (MNXM1364214) + [Pyruvate kinase] phosphate (MNXM93070)
Mass and charge balanced.
Compounds:
- alpha-D-glucose 1,6-bisphosphate (MNXM1102141; chebi:58392), C6H10O12P2, charge -4, SMILES O=P([O-])([O-])OC[C@H]1O[C@H](OP(=O)([O-])[O-])[C@H](O)[C@@H](O)[C@@H]1O
- H(+) (MNXM1; mnx:PROTON), H, charge 1, SMILES [H+]
- Myosin light chain (MNXM96087; keggC:C01003), C4H6N2O3*2, charge 0, SMILES [*]NC(=O)[C@H](CO)NC([*])=O
- alpha-D-glucose 1-phosphate (MNXM1364214; chebi:58601), C6H11O9P, charge -2, SMILES O=P([O-])([O-])O[C@H]1O[C@H](CO)[C@@H](O)[C@H](O)[C@H]1O
- [Pyruvate kinase] phosphate (MNXM93070; keggC:C03808), C4H7N2O6P*2, charge 0, SMILES [*]NC(=O)[C@H](COP(=O)(O)O)NC([*])=O

The same reaction in each source database:
- ModelSEED rxn46990: Glucose-1-phosphate + [Pyruvate kinase] phosphate = D-glucose-1,6-biphosphate + Myosin light chain
